MNXR199295: reaction in the MetaNetX namespace

Reaction: Geissoschizine (MNXM733706) = 3,17-didehydrostemmadenine (MNXM746789)
Not balanced or not checked.
Compounds:
- Geissoschizine (MNXM733706; keggC:C02151), C21H24N2O3, charge 0, SMILES C/C=C1/CN2CCC3=C(NC4=CC=CC=C43)[C@@H]2C[C@@H]1C(C=O)C(=O)OC
- 3,17-didehydrostemmadenine (MNXM746789; chebi:142668), C21H23N2O3, charge 1, SMILES C/C=C1/C[N+]2=CC[C@@H]1[C@](C=O)(C(=O)OC)C1=C(CC2)C2=C(C=CC=C2)N1

The same reaction in each source database:
- KEGG R13342: Geissoschizine <=> 3,17-Didehydrostemmadenine
